Pentose phosphate pathway in Parabacteroides distasonis (strain ATCC 8503 / DSM 20701 / CIP 104284 / JCM 5825 / NCTC 11152)

Class: Carbohydrate degradation

Sub-pathway: D-glyceraldehyde 3-phosphate and beta-D-fructose 6-phosphate from D-ribose 5-phosphate and D-xylulose 5-phosphate (non-oxidative stage)
Step 2 of 3: Transaldolase, gene tal (BDI_2999), UniProt A6LG93, EC 2.2.1.2
  D-sedoheptulose 7-phosphate + D-glyceraldehyde 3-phosphate = D-erythrose 4-phosphate + beta-D-fructose 6-phosphate [RHEA:17053]
  Location: Cytoplasm
  Evidence for the pathway: by sequence model
